Type: complex
Organism: Homo sapiens

Targets:
- [this complex] up-regulates the activity of Ndc80 complex (complex) by relocalization. PMID 22483620

Regulator: SKA complex
Identifier: SIGNOR-C364
Members: SKA3, SKA2, SKA1